Organism: Homo sapiens
Source: DisGeNet, disease

Members (6):
- CFB, FAS, HLA-B, HLA-DPB1, MUSK, POMC

Category: Myasthenia Gravis